A human gene variant entry

Variations
- mutations; OmimVar: 603507

Networks
- WNT signaling (nt06505)

Diseases
- Familial exudative vitreoretinopathy (H00589)
- Tooth agenesis (H00625)

This variant is LRP6 mutation.
KEGG variant 4040v2, Homo sapiens
Type: Loss of function
Gene: LRP6  LDL receptor related protein 6

References
- Yu M et al. Genetic analysis: Wnt and other pathways in nonsyndromic tooth agenesis. Oral Dis 25:646-651 (2019) PMID:29969831
- Martinez-Gil N et al. Wnt Pathway Extracellular Components and Their Essential Roles in Bone Homeostasis. Genes (Basel) 13:138 (2022) PMID:35052478
- Li S et al. Variants in the Wnt co-receptor LRP6 are associated with familial exudative vitreoretinopathy. J Genet Genomics 49:590-594 (2022) PMID:34896607
